Organism: Clostridium botulinum (strain Eklund 17B / Type B)

Sub-pathway: isopentenyl diphosphate from 1-deoxy-D-xylulose 5-phosphate
Step 1 of 6: 1-deoxy-D-xylulose 5-phosphate reductoisomerase, gene dxr (CLL_A1265), UniProt B2TJ47, EC 1.1.1.267
  1-deoxy-D-xylulose 5-phosphate + NADPH + H(+) => 2-C-methyl-D-erythritol 4-phosphate + NADP(+) [RHEA:13717]
  Cofactors: Mg(2+), Mn(2+)
  Evidence for the pathway: by sequence model
Step 2 of 6: 2-C-methyl-D-erythritol 4-phosphate cytidylyltransferase, gene ispD (CLL_A0216), UniProt B2TIF4, EC 2.7.7.60
  2-C-methyl-D-erythritol 4-phosphate + CTP + H(+) = 4-CDP-2-C-methyl-D-erythritol + diphosphate [RHEA:13429]
  Evidence for the pathway: by sequence model
Step 3 of 6: 4-diphosphocytidyl-2-C-methyl-D-erythritol kinase, gene ispE (CLL_A0471), UniProt B2TJM0, EC 2.7.1.148
  4-CDP-2-C-methyl-D-erythritol + ATP = 4-CDP-2-C-methyl-D-erythritol 2-phosphate + ADP + H(+) [RHEA:18437]
  Evidence for the pathway: by sequence model
Step 4 of 6: 2-C-methyl-D-erythritol 2,4-cyclodiphosphate synthase, gene ispF (CLL_A0353), UniProt B2TIU0, EC 4.6.1.12
  4-CDP-2-C-methyl-D-erythritol 2-phosphate = 2-C-methyl-D-erythritol 2,4-cyclic diphosphate + CMP [RHEA:23864]
  Cofactors: a divalent metal cation
  Function: Involved in the biosynthesis of isopentenyl diphosphate (IPP) and dimethylallyl diphosphate (DMAPP), two major building blocks of isoprenoid compounds. Catalyzes the conversion of 4-diphosphocytidyl-2-C-methyl-D-erythritol 2-phosphate (CDP-ME2P) to 2-C-methyl-D-erythritol 2,4-cyclodiphosphate (ME-CPP) with a corresponding release of cytidine 5-monophosphate (CMP).
  Evidence for the pathway: by sequence model

Pathway: isopentenyl diphosphate biosynthesis via DXP pathway (isoprenoid biosynthesis) in Clostridium botulinum (strain Eklund 17B / Type B).
